Text mining of the figure suggests these Homo sapiens genes: TSC2, TSC1, RHEB, EIF4E
Text mining of the figure suggests these Mus musculus genes: Strada, Tsc2, Tsc1, Rheb, Eif4e

Caption: Simplified schematic depicting the mTOR pathway and associated “mTORopathies.” The mTOR pathway involves 2 complexes, mTORC1 and mTORC2. mTORC1 integrates cellular energy levels via upstream kinases and controls many downstream functions, including transcription and translation, lipid synthesis, cell growth, cell proliferation, cell survival, and cell death. mTORC2 has been less extensively studied, but has downstream functions involved in cytoskeletal organization. mTORC1 is sensitive to rapamycin inhibition, whereas mTORC2 is relatively insensitive to rapamycin (at least during the acute phase). Mutations in different upstream and downstream aspects of the mTOR pathway have been associated with various malformations of cortical development and epilepsy, including tuberous sclerosis complex, focal cortical dysplasia, and hemimegalencephaly. Abbreviations: 4E-BP1, elongation factor 4E binding protein 1; AMPK, 5′-adenosine monophosphate-activated protein kinase; DEPDC5, DEP domain-containing 5; eIF4E, eukaryotic translation initiation factor 4E; mTORC1, mammalian target of rapamycin complex 1; mTORC2, mammalian target of rapamycin complex 2; PI3K, phosphoinositide-3-kinase; PMSE, polyhydramnios, megalencephaly, symptomatic epilepsy; PTEN, phosphatase and tensin homolog on chromosome 10; Rheb, Rhas-homolog expressed in brain; S6K1, S6 kinase 1; STRADα, STE20-related kinase adapter alpha; TSC1, tuberous sclerosis complex 1 protein; TSC2, tuberous sclerosis complex 2 protein.
Paper: Targeting the Mammalian Target of Rapamycin for Epileptic Encephalopathies and Malformations of Cortical Development. Anna Jeong, et al. J Child Neurol. ;33(1):55-63. PMC5739082, F1
Pathway figure: Simplified schematic depicting the mTOR pathway and associated “mTORopathies.” The mTOR pathway involves 2 complexes, mTORC1 and mTORC2
